Protoporphyrin-IX biosynthesis in Syntrophobacter fumaroxidans (strain DSM 10017 / MPOB)

Class: Porphyrin-containing compound metabolism

Sub-pathway: 5-aminolevulinate from L-glutamyl-tRNA(Glu)
Step 1 of 2: Glutamyl-tRNA reductase, gene hemA (Sfum_1590), UniProt A0LIM5, EC 1.2.1.70
  (S)-4-amino-5-oxopentanoate + tRNA(Glu) + NADP(+) = L-glutamyl-tRNA(Glu) + NADPH + H(+) [RHEA:12344]
  Function: Catalyzes the NADPH-dependent reduction of glutamyl-tRNA(Glu) to glutamate 1-semialdehyde (GSA).
  Evidence for the pathway: by sequence model
Step 2 of 2: Glutamate-1-semialdehyde 2,1-aminomutase, gene hemL (Sfum_1608), UniProt A0LIP3, EC 5.4.3.8
  (S)-4-amino-5-oxopentanoate = 5-aminolevulinate [RHEA:14265]
  Cofactors: pyridoxal 5'-phosphate
  Location: Cytoplasm
  Evidence for the pathway: by sequence model

Sub-pathway: coproporphyrinogen-III from 5-aminolevulinate
Step 2 of 4: Porphobilinogen deaminase, gene hemC (Sfum_3202), UniProt A0LN73, EC 2.5.1.61
  4 porphobilinogen + H2O = hydroxymethylbilane + 4 NH4(+) [RHEA:13185]
  Cofactors: dipyrromethane
  Evidence for the pathway: by sequence model
